Cargo of EVs shed from astrocytes in response to IL-1B regulates the liver cytokine response through modulation of PPARA
Astrocyte-shed extracellular vesicles regulate the peripheral leukocyte response to inflammatory brain lesions. Alex Duckens, et al. Sci Signal. 2017 Apr 4; 10(473) eaai7696. PMC5590230, F5

(A) Representative electron micrograph of EVs isolated from astrocytes 2 hours after stimulation with IL-1β (100 ng/ml). (B) Quantitation of astrocyte-shed EV size and quantity. (C) Representative Western blots from astrocyte-shed EVs stained for the tetraspan protein CD63 and the lipid raft marker flotillin. (D) Venn diagram comparing protein content of EVs constitutively released from astrocytes (control) with EVs released 2 hours after stimulation with IL-1β (100 ng/ml). (E) IPA was conducted using the protein and miRNA content of astrocyte EVs shed in response to IL-1β. Red fill indicates negative regulation; green fill indicates positive regulation; blue outline shows components identified by the protein content of EVs; and a double purple outline shows components targeted by multiple miRNAs. (F to I) ChIP assays results of NF-κB binding to (F) Ccl2, (G) IL-1β, (H) TNFα, and (I) IL-17 promoter regions in the liver 2 hours after striatal injections of saline or IL-1β (0.1 ng in 3 µl). (J and K) Representative photomicrographs (J) and stereological quantitation (K) of Ly6b+ leukocytes in the striatum 24 hours after striatal injection of saline, IL-1β, or IL-1β + fenofibrate (PPARα agonist; 10 mg/kg by tail vein infusion). (L and M) Representative photomicrographs (L) and stereological quantitation (M) of Ly6b+ leukocytes 24 hours after striatal injection of IL-1β, IL-1β + altenusin (50 µM), or IL-1β + altenusin + GW6471 (PPARα antagonist; 20 mg/kg by tail vein infusion). Data are means ± SEM, n = 3 to 6 mice per condition. **P < 0.01, ***P < 0.001 compared to saline; *P < 0.05 compared to IL-1β + altenusin; P < 0.01, P < 0.001 compared to IL-1β. ANOVA with Tukey post hoc comparisons.

Possible Homo sapiens genes, matched automatically to the figure's text: CD63, ZBED1, IL1A, IL1B, PARTICL, ATM, CALM1, CALM2, CALM3, KRIT1, CAMKMT, RXRA, RXRB, RXRG, PPARA, PPARD, PPARG, PNMA2, REL
